# MFS transporter, LPLT family, lysophospholipid transporter
KEGG ortholog K08227
Symbol: lplT

## Functional classification
KEGG Orthology (KO) > Brite Hierarchies > Protein families: signaling and cellular processes > Transporters
Transporters > Major facilitator superfamily (MFS) > Lipid transporters > Lysophospholipid transporter (LplT) family

## Genes in model organisms
Escherichia coli K-12 MG1655: lplT

## Cross-references
COG: COG0477
TC: 2.A.1.42

## References
Harvat EM et al. Lysophospholipid flipping across the Escherichia coli inner membrane catalyzed by a transporter (LplT) belonging to the major facilitator superfamily. J Biol Chem 280:12028-34 (2005) PMID:15661733
